LST1: innate immunity interactions
Curated in InnateDB. Organism: Homo sapiens.

Complex of 3 interactors (physical association). anti tag coimmunoprecipitation, monocyte, peripheral blood, PMID 22589543
Complex of 4 interactors (physical association). anti bait coimmunoprecipitation, monocyte, peripheral blood, PMID 22589543